Text mining of the figure suggests these Homo sapiens genes: NOTCH4, NOTCH2, NOTCH1, NOTCH3, PTEN, PDK1, GSK3B, GRB10, RHEB, TSC1, TSC2, DEPTOR, MTOR, MLST8, TTI1, ULK1, ATF4, HIF1A

Caption: mTORC1 and its signaling networks. mTORC1 is composed of mTOR, Raptor, mLST8, PRAS40, Deptor and Tti1/Tel2 complex. The signaling networks of mTORC1. a Growth factors, such as insulin, stimulation leads to the activation of classic PI3K-AKT-TSC2-mTORC1 pathway. b Amino acids, mainly leucine and arginine, stimulate mTORC1 through GTP-loaded RAG. c LATS can trigger hippo pathway by inhibition of YAP to activate mTORC1 signaling through PTEN suppression. d WNT signaling stimulates mTORC1 by inhibiting the activation of GSK3β, which can phosphorylate TSC2. e Notch signaling can regulate mTOR activity in liver. f AMPK inhibits mTORC1 activity through phosphorylating TSC2 or Raptor under energy limitation. Upon various stimulation, mTORC1 modulates its substrates such as 4E-BP, ULK1, TFEB1, LIPIN1, HIF1α, ATF4. S6K and GRB10 to affect cellular proliferation, metabolism and many other biological processes. In addition, negative feedback mechanisms of mTOR substrates, in turn, fine-tune mTORC1 signaling networks. For examples, Grb10 negatively regulates the mTORC1 signaling pathway through a phosphorylation-dependent feedback mechanism on reptor or IRS. And S6K1 also negatively accommodates phosphorylation of IRS-1 to suppress IRS-1/PI3K /Akt /mTOR signaling. Akt, protein kinase B; AMPK, 5’AMP- activated protein kinase; ATF4, activating transcription factor 4; Deptor, DEP domain-containing mTOR-interacting protein; GRB10, growth factor receptor-bound protein 10; GSK3β, glycogen synthase kinase 3β; HIF1α, hypoxia inducible factor-1α; IRS, insulin receptor substrate; LATS, large tumour suppressor homologue kinase; mLST8, mammalian lethal with SEC13 protein 8; mTORC1, mammalian or mechanistic target of rapamycin complex1; PDK1, Phosphoinositide-dependent kinase-1; PI3K, phosphoinositide 3-kinase; PRAS40, Akt/PKB substrate 40 kDa; PTEN, phosphatase and tensin homolog; RAG, RAS-related GTP-binding Protein; Raptor, regulatory associated protein of mTOR; RHEB, RAS homolog enriched in brain; S6K, ribosomal S6 kinase; TFEB1, transcription factor EB; TSC1, tuberous sclerosis complex 1; TSC2, tuberous sclerosis complex 2; ULK1, UNC-like kinase 1; YAP, Yes-associated protein; 4E-BP, eIF4E-binding protein
Paper: mTOR signaling in Brown and Beige adipocytes: implications for thermogenesis and obesity. Yuqing Ye, et al. Nutr Metab (Lond). 2019;16:74. PMC6836431, F1
Pathway figure: mTORC1 and its signaling networks
